2,6-Dimethylaniline <=> 2-Amino-3-methylbenzoate
KEGG reaction R08302

## Equation
2,6-Dimethylaniline <=> 2-Amino-3-methylbenzoate

## Compounds
* 2,6-Dimethylaniline (C11004, C8H11N)
* 2-Amino-3-methylbenzoate (C16571, C8H9NO2)

## Substrate-product pairs
* 2,6-Dimethylaniline / 2-Amino-3-methylbenzoate (RC02260)

## Pathways
* Drug metabolism - cytochrome P450 (map00982)

## Comment
* unclear reaction
* incomplete reaction
